Reaction: 1,2-Diacyl-sn-glycerol(14:0/20:5(5Z,8Z,11Z,14Z,17Z)) + Phosphatidylethanolamine(18:2(9Z,12Z)/18:2(9Z,12Z)) = 1-18:2(9Z,12Z)-2-lysophosphatidylethanolamine + Triacylglycerol (14:0/20:5(5Z,8Z,11Z,14Z,17Z)/18:2(9Z,12Z))
Not balanced or not checked.
Compounds:
- 1,2-Diacyl-sn-glycerol(14:0/20:5(5Z,8Z,11Z,14Z,17Z)) (MNXM1091508; biggM:12dgr140205n3)
- Phosphatidylethanolamine(18:2(9Z,12Z)/18:2(9Z,12Z)) (MNXM1093887; biggM:pe182_9_12)
- 1-18:2(9Z,12Z)-2-lysophosphatidylethanolamine (MNXM1091656; biggM:1agpe182)
- Triacylglycerol (14:0/20:5(5Z,8Z,11Z,14Z,17Z)/18:2(9Z,12Z)) (MNXM1094166; biggM:tag140205n3182n6)

The same reaction in each source database:
- BiGG: 1-18:2(9Z,12Z)-2-lysophosphatidylethanolamine + Triacylglycerol (14:0/20:5(5Z,8Z,11Z,14Z,17Z)/18:2(9Z,12Z)) = 1,2-Diacyl-sn-glycerol(14:0/20:5(5Z,8Z,11Z,14Z,17Z)) + Phosphatidylethanolamine(18:2(9Z,12Z)/18:2(9Z,12Z))

Names: Phospholipid: diacylglycerol acyltransferase (14:0/20:5(5Z,8Z,11Z,14Z,17Z)/18:2(9Z,12Z))

Source identifiers: BiGG PLDAGAT_MYRS_EPA_LNA_PE_13_c
MetaNetX MNXR161687
